L-isoleucine biosynthesis in Listeria innocua serovar 6a (strain ATCC BAA-680 / CLIP 11262)

Class: Amino-acid biosynthesis

Sub-pathway: L-isoleucine from 2-oxobutanoate
Step 2 of 4: Ketol-acid reductoisomerase (NADP(+)), gene ilvC (lin2093), UniProt Q92A29, EC 1.1.1.86
  (2R)-2,3-dihydroxy-3-methylbutanoate + NADP(+) = (2S)-2-acetolactate + NADPH + H(+) [RHEA:22068]
  (2R,3R)-2,3-dihydroxy-3-methylpentanoate + NADP(+) = (S)-2-ethyl-2-hydroxy-3-oxobutanoate + NADPH + H(+) [RHEA:13493]
  Cofactors: Mg(2+)
  Evidence for the pathway: by sequence model
Step 3 of 4: Dihydroxy-acid dehydratase, gene ilvD (lin2090), UniProt Q92A32, EC 4.2.1.9
  (2R)-2,3-dihydroxy-3-methylbutanoate => 3-methyl-2-oxobutanoate + H2O [RHEA:24809]
  (2R,3R)-2,3-dihydroxy-3-methylpentanoate => (S)-3-methyl-2-oxopentanoate + H2O [RHEA:27694]
  Cofactors: [2Fe-2S] cluster, Mg(2+)
  Evidence for the pathway: by sequence model
